Relations of Homo sapiens NAA50 in Comparative Toxicogenomics Database, through Pathway Commons
Gene-to-gene relations here were derived automatically, often by joining two papers through a shared chemical. They need not mean that one gene acts on the other.

NAA50 is affected by (-)-demecolcine [PMID 23649840]; 17beta-estradiol [PMID 31614463]; Bisphenol B [PMID 34186270]; CGP 52608 [PMID 28238834]; Enterolactone [PMID 19167446]; Vincristine [PMID 23649840]; acrolein [PMID 32699268, 32845096]; aflatoxin B1 [PMID 27153756]; all-trans-retinoic acid [PMID 33167477]; alpha-pinene [PMID 32699268]; aristolochic acid A [PMID 33212167]; bisphenol A [PMID 25047013, 25181051, 30816183, 33670352, 37567409]; copper(II) sulfate [PMID 19549813]; coumestrol [PMID 19167446]; dexamethasone [PMID 25047013]; ethyl methanesulfonate [PMID 23649840]; formaldehyde [PMID 23649840]; ivermectin [PMID 32959892]; methyl methanesulfonate [PMID 23649840]; naphthoquinone [PMID 23811387]; ozone [PMID 32699268, 32845096]; phenobarbital [PMID 19159669]; sodium arsenite [PMID 30528433]; sunitinib [PMID 31533062]; valproic acid [PMID 23179753].
NAA50 is affected by volatile organic compound [PMID 32699268].
NAA50 is in a complex with RORA.